Proposed relationship between the Lace and MAPK cascades in the imaginal disc cells
De Novo Synthesis of Sphingolipids Is Required for Cell Survival by Down-Regulating c-Jun N-Terminal  Kinase in Drosophila Imaginal Discs. Takashi Adachi-Yamada, et al. Mol Cell Biol. 1999 Oct;19(10):7276-7286. PMC84720, FIG. 9

Proposed relationship between the Lace and MAPK cascades in the imaginal disc cells. The black and gray arrows indicate metabolic conversions and enzymatic actions, respectively. The solid and broken arrows indicate direct and indirect conversions and/or actions, respectively. It is predicted that the Lace protein associates with an LCB1 subunit to form an apoenzyme of SPT, based on knowledge of the budding yeast and CHO cells (, , ). Pyridoxal phosphate (PLP) is thought to bind to Lace as a coenzyme. SPT catalyzes the first step of sphingolipid biosynthesis, that is, condensation of serine and palmitoyl-CoA to yield 3-ketosphinganine. 3-Ketosphinganine is metabolically converted to ceramide and various other sphingolipids. Ceramide is also produced through the sphingomyelin pathway, which is initiated by hydrolysis of sphingomyelin. In dipteran insects, ceramide phosphoethanolamine, instead of sphingomyelin, is presumed to be hydrolyzed. A decrease in the rate of de novo sphingolipid synthesis via SPT removes repression of the DJNK cascade and elicits apoptosis. The Rl cascade is antagonistic to the apoptotic DJNK pathway. Ksr (CAPK) is known to be activated by ceramide (). The mammalian homologs are indicated in parentheses.

Possible Drosophila melanogaster genes, matched automatically to the figure's text: ksr, Spt, Plp, puc
